Pathway: ppGpp biosynthesis
Organism: Vibrio vulnificus (strain YJ016)

Class: Purine metabolism

Sub-pathway: ppGpp from GTP
Step 2 of 2: Guanosine-5'-triphosphate,3'-diphosphate pyrophosphatase, gene gppA (VV3184), UniProt Q7MGP6, EC 3.6.1.40
  guanosine 3'-diphosphate 5'-triphosphate + H2O = guanosine 3',5'-bis(diphosphate) + phosphate + H(+) [RHEA:13073]
  Function: Catalyzes the conversion of pppGpp to ppGpp. Guanosine pentaphosphate (pppGpp) is a cytoplasmic signaling molecule which together with ppGpp controls the 'stringent response', an adaptive process that allows bacteria to respond to amino acid starvation, resulting in the coordinated regulation of numerous cellular activities.
  Evidence for the pathway: by sequence model
